calcium activated potassium
Organism: Homo sapiens
Source: Almen2009, functional category of intercellular communication
Parent category: ion channel

Members (6):
1. KCNMA1, KCNN1, KCNN3, KCNN4, KCNT2, KCNU1